Caption: Working model of the SA-dependent pathway and SA modifications in Citrus sinensis. Proposed (simplified) model of the molecular mechanisms involved in the transcriptional regulation of SA modification and activation of defense-associated responses via NPR1 in C. sinensis. Black line arrows indicate the synthesis of SA metabolites. Dashed line indicates transport to vacuole; thick, white arrow indicates the Isochorismate (IC) Phenylalanine ammonia-lyase pathways; and thick, gray arrow indicates the reduction and monomerization of NPR1. The abbreviations are as follows: isochorismate (IC) and phenylalanine ammonia-lyase (PAL) pathways. Molecules are abbreviated as follows: salicylic acid (SA), methyl salicylate (MeSA), SA 2-β-D-glucoside (SAG), salicylate glucose ester (SGE), 2,3-dihydroxybenzoic acid (2,3-DHBA) and 2,5-dihydroxybenzoic acid (2,5-DHBA). Proteins are abbreviated as: benzoic acid/ salicylic acid carboxyl methyltransferase 1 (BSMT1), Methylesterase 1 (MES1), Downy mildew resistance 6 (DMR6), UDP-glucosyltransferase 74F2 (UGT74F2), Nonexpresser of Pathogenesis-Related genes 1 oxidized or reduced forms (NPR1ox/NPR1reduced), Pathogenesis-related 1 gene (PR-1)
Paper: Long-term, sustained feeding by Asian citrus psyllid disrupts salicylic acid homeostasis in sweet orange. Freddy Ibanez, et al. BMC Plant Biol. 2019;19:493. PMC6852996, F1
Pathway figure: Working model of the SA-dependent pathway and SA modifications in Citrus sinensis
